Data on one enzyme class from the literature (BRENDA) (part 3 of 4)
Reaction: succinate semialdehyde + NAD+ + H2O = succinate + NADH + 2 H+

KM (continued):
- 1.212 mM for propanal (in 100 mM Na2HPO4/NaH2PO4 buffer, 1 mM dithiothreitol, at pH 8.5 and 22°C); Mus musculus [Rothacker 2008c]
- 1.6 mM for succinate semialdehyde (mutant enzyme R166A, at 37°C, in 40 mM sodium phosphate, pH 7.4); Rattus norvegicus [Swenby 2009]
- 1.606 mM for propanal; Ctenocephalides felis [Rothacker 2008b]
- 1.622 mM for propanal (in 100 mM Na2HPO4/NaH2PO4 buffer, 1 mM dithiothreitol, at pH 8.5 and 22°C); Rhipicephalus microplus [Rothacker 2008c]
- 125 mM for NAD+ (50 microM succinate semialdehyde, 3 mM NAD+, 0.1 M sodium diphosphate pH 8.5, 25°C); Homo sapiens [Kang 2005]
- 2.797 mM for acetaldehyde (in 100 mM Na2HPO4/NaH2PO4 buffer, 1 mM dithiothreitol, at pH 8.5 and 22°C); Rhipicephalus microplus [Rothacker 2008c]
- 3.1 mM for NAD+ (pH 9.0 37°C); Aspergillus niger [Kumar 2015]
- 3.16 mM for acetaldehyde (mutant enzyme R166K, at 37°C, in 40 mM sodium phosphate, pH 7.4); Rattus norvegicus [Swenby 2009]
- 4.076 mM for acetaldehyde; Ctenocephalides felis [Rothacker 2008b]
- 4.3 mM for acetaldehyde (wild type enzyme, at 37°C, in 40 mM sodium phosphate, pH 7.4); Rattus norvegicus [Swenby 2009]
- 4.4 mM for NADP+; Ctenocephalides felis [Rothacker 2008b]
- 4.5 mM for acetaldehyde (mutant enzyme R166H, at 37°C, in 40 mM sodium phosphate, pH 7.4); Rattus norvegicus [Swenby 2009]
- 4.82 mM for acetaldehyde (mutant enzyme R166E, at 37°C, in 40 mM sodium phosphate, pH 7.4); Rattus norvegicus [Swenby 2009]
- 6.3 mM for succinate semialdehyde (50 microM succinate semialdehyde, 3 mM NAD+, 0.1 M sodium diphosphate pH 8.5, 25°C); Homo sapiens [Kang 2005]
- 9.1 mM for NAD+ (pH 6.5, 70°C); Saccharolobus solfataricus [Esser 2013]

kcat:
- 12.3 s-1 for alpha-Ketoglutaric semialdehyde (1 mM EDTA, 1 mM 2-mercaptoethanol, 66.7 mM potassium phosphate pH 7.2, 1.5 mM NADP+. 25°C); Azospirillum brasilense [Watanabe 2006]
- 12.3 s-1 for Glutaraldehyde (1 mM EDTA, 1 mM 2-mercaptoethanol, 66.7 mM potassium phosphate pH 7.2, 1.5 mM NAD+. 25°C); Azospirillum brasilense [Watanabe 2006]
- 22.6 s-1 for succinate semialdehyde (pH 6.5, 70°C, cofactor NAD+); Saccharolobus solfataricus [Esser 2013]
- 31.7 s-1 for succinate semialdehyde (1 mM EDTA, 1 mM 2-mercaptoethanol, 66.7 mM potassium phosphate pH 7.2, 1.5 mM NAD+. 25°C); Azospirillum brasilense [Watanabe 2006]
- 51.2 s-1 for alpha-Ketoglutaric semialdehyde (1 mM EDTA, 1 mM 2-mercaptoethanol, 66.7 mM potassium phosphate pH 7.2, 1.5 mM NAD+. 25°C); Azospirillum brasilense [Watanabe 2006]
- 69 s-1 for NAD+ (pH 6.5, 70°C); Saccharolobus solfataricus [Esser 2013]
- 7.1 s-1 for 2,5-dioxopentanoate (pH 6.5, 70°C, cofactor NAD+); Saccharolobus solfataricus [Esser 2013]

kcat/KM:
- 21.4 mM-1 s-1 for 2,5-dioxopentanoate (pH 6.5, 70°C, cofactor NAD+); Saccharolobus solfataricus [Esser 2013]
- 7.6 mM-1 s-1 for NAD+ (pH 6.5, 70°C); Saccharolobus solfataricus [Esser 2013]
- 842 mM-1 s-1 for succinate semialdehyde (pH 6.5, 70°C, cofactor NAD+); Saccharolobus solfataricus [Esser 2013]

Specific activity:
- 0.277 µmol/min/mg (purified enzyme, pH 9.0, 37°C); Aspergillus niger [Kumar 2015]
- 2.12 µmol/min/mg; Rattus norvegicus [Rivett 1981]
- 269 µmol/min/mg; Hordeum vulgare subsp. vulgare [Yamaura 1988]
- 27 µmol/min/mg; Rattus norvegicus [Cash 1977]
- 3.25 µmol/min/mg (pH 8.3, 35°C); Euglena gracilis [Tokunaga 1976]
- 33.2 µmol/min/mg; Pseudomonas sp. [Callewaert 1973]
- 4.56 µmol/min/mg; Lumbricus rubellus [Koh 1994]
- 5.3 µmol/min/mg; Sus scrofa [Blaner 1979]
- 6.49 µmol/min/mg; Solanum tuberosum [Satya Narayan 1989]

Function:
- human SSADH intrinsic regulatory mechanism, redox-switch modulation, by which large conformational changes are brought about in the catalytic loop through disulfide bonding, enzyme molecular structure, overview; Homo sapiens [Tamazian 2015]
- malfunction (GABA addition to glioma cells increased proliferation rates. Expression of mutated IDH1 and treatment with 2-HG reduced glutamine and GABA oxidation, diminishes the pro-proliferative effect of GABA in succinic semialdehyde dehydrogenase (SSADH) expressing cells. The enzyme SSADH is overexpressed in almost all glioma cells. No significant association between SSADH expression and clinicopathological parameters (e.g. IDH mutation). IDH mutation and 2-HG production inhibit GABA oxidation in glioma cells); Homo sapiens [Hujber 2018]
- malfunction (SSADH enzyme activity is deficient in patients with gamma-hydroxybutyric aciduria); Homo sapiens [Kim 2011]
- malfunction (at approximately postnatal day 16-22 SSADH-deficient mice display ataxia and loss of motor control, and develop generalized seizures leading to rapid death by the fourth week of life. D-2-hydroxyglutarate and 4,5-dihydroxyhexanoic acid are elevated in SSADH-deficient mice. SSADH-deficient mice demonstrate a 20% reduction in the ethanolamine glycerophospholipid content as compared to wild type littermates while other brain phospholipids (choline glycerophospholipid, phosphatidylserine and phosphatidylinositol) are not affected); Mus musculus [Kim 2011]
- malfunction (mutation of gene ALDH5A1 with amino acid exchange K301E is associated with succinic semialdehyde dehydrogenase deficiency and severe intellectual disability in an Iranian family. Succinic semialdehyde dehydrogenase (SSADH) deficiency is a rare autosomal recessive inherited metabolic disorder of the catabolism of the neurotransmitter gamma-aminobutyric acid (GABA) with a very variable clinical phenotype ranging from mild intellectual disability to severe neurological defects. The disorder results in the accumulation of gamma-hydroxybutyrate in the brain, 30fold increased level compared to wild-type. No SSADH enzyme activity is detected in the patient's lymphoblasts); Homo sapiens [Puettmann 2013]
- malfunction (succinic semialdehyde dehydrogenase (SSADH) deficiency (SSADHD) is a heritable disorder of gamma-aminobutyric acid (GABA) metabolism associating with elevated GABA and gamma-hydroxybutyrate (GHB). The heterogeneous phenotype ranges from mild to severe, including developmental delay, movement abnormalities, neuropsychiatric morbidity, and seizures murine succinic semialdehyde dehydrogenase deficiency (SSADHD) manifests with high concentrations of gamma-aminobutyric acid (GABA) and gamma-hydroxybutyrate (GHB) and low glutamine in the brain); Mus musculus [Brown 2019]
- metabolism (SSADH plays an essential role in the metabolism of the inhibitory neurotransmitter c-aminobutyric acid); Homo sapiens [Langendorf 2010]
- metabolism (astrocytomas and oligodendrogliomas, collectively called diffuse gliomas, are derived from astrocytes and oligodendrocytes that are in metabolic symbiosis with neurons. Astrocytes can catabolize neuron-derived glutamate and gamma-aminobutyric acid (GABA) for supporting and regulating neuronal functions. Succinic semialdehyde dehydrogenase (SSADH) expression is correlated to GABA oxidation. SSADH expression may participate in the oxidation and/or consumption of GABA in gliomas, furthermore, GABA oxidation capacity may contribute to proliferation and worse prognosis of gliomas); Homo sapiens [Hujber 2018]
- metabolism (the enzyme is involved in the metabolism of the inhibitory neurotransmitter gamma-aminobutyric acid (GABA)); Homo sapiens [Tamazian 2015]
- metabolism (under normal physiological conditions, SSADH works in tandem with GABA transaminase to convert the carbon backbone of gamma-aminobutyric acid to succinate, the latter a source of energy within the tricarboxylic acid cycle. SSADH, in brain, is the major aldehyde dehydrogenase responsible for 4-hydroxy-trans-2-nonenal disposition, but only a minor contributor to its metabolism in liver); Mus musculus, Homo sapiens [Kim 2011]
- physiological function (GABA can feed the TCA cycle via the activities of GABA transaminase and succinic semialdehyde dehydrogenase (SSADH) to produce succinate. Potential role of GABA shunt and SSADH activity in the survival and the proliferation of SSADH expressing U-251 wild-type cells); Homo sapiens [Hujber 2018]

Expression:
- up-regulated (induced by growth of cells on gamma-aminobutanoate); Escherichia coli K-12 [Cozzani 1980]
- up-regulated (induction by growth on glutamate); Euglena gracilis [Tokunaga 1976]

Localisation:
- mitochondrial matrix; Mus musculus, Homo sapiens [Kim 2011, Tamazian 2015]
- mitochondrion; Homo sapiens, Rattus norvegicus, Arabidopsis sp., Mus musculus, Arabidopsis thaliana [Ryzlak 1988, Lai 1979, Nguyen 2003, Murphy 2003, Bouche 2003, Marchitti 2007, Sauer 2007, Ludewig 2008, Puettmann 2013]
- mitochondrion (matrix); Sus scrofa, Arabidopsis sp. [Hearl 1984, Busch 1999]

Source tissue:
- no expression of enzyme SSADH in U-87MG and U-373MG cells; Homo sapiens [Hujber 2018]
- astrocyte; Homo sapiens [Hujber 2018]
- astrocytoma cell; Homo sapiens [Hujber 2018]
- blood; Homo sapiens [Kim 2011]
- brain; Bos taurus, Homo sapiens, Sus scrofa, Rattus norvegicus, Platyrrhini, Mus musculus [Choi 2001, Ryzlak 1988, Hearl 1984, Rivett 1981, Lai 1979, Blaner 1979, Cash 1978, Cash 1977, Albers 1961, Chambliss 1995a, Chambliss 1995b, Nguyen 2003, Lee 2004, Marchitti 2007, Rothacker 2008c, Brown 2019]
- brain (SSADH is widely expressed throughout most brain regions, although a particularly strong expression is observed in the primary and secondary motor cortex, the amygdala, and the basal ganglia); Mus musculus, Homo sapiens [Kim 2011]
- brain (low mRNA expression compared to other tissues); Homo sapiens [Kang 2005]
- brain cortex; Mus musculus [Sauer 2007]
- cell culture; Azospirillum brasilense [Watanabe 2006]
- cerebellar Purkinje cell; Homo sapiens [Kim 2011]
- embryo; Triticum turgidum subsp. durum, Mus musculus [Galleschi 1983, Jansen 2008]
- glioma cell (astrocytomas and oligodendrogliomas); Homo sapiens [Hujber 2018]
- heart; Rattus norvegicus [Chambliss 1995b]
- hippocampus; Mus musculus [Sauer 2007]
- hypophysis; Rattus norvegicus [Chambliss 1995b]
- kidney; Rattus norvegicus [Chambliss 1995b]
- kidney (fetal kidney); Homo sapiens [Kim 2011]
- kidney (mRNA expression); Homo sapiens [Kang 2005]
- larva; Rhipicephalus microplus [Rothacker 2008c]
- liver; Homo sapiens, Rattus norvegicus, Mus musculus [Chambliss 1995a, Chambliss 1995b, Murphy 2003, Marchitti 2007, Kim 2011, Brown 2019]
- liver (highest mRNA expression); Homo sapiens [Kang 2005]
- lymphoblast; Homo sapiens [Malaspina 2009, Kim 2011, Puettmann 2013]
- mycelium (grown on gamma-aminobutyric acid); Aspergillus niger [Kumar 2015]
- oligodendrocyte; Homo sapiens [Hujber 2018]
- oligodendroglioma cell; Homo sapiens [Hujber 2018]
- ovary; Rattus norvegicus [Chambliss 1995b]
- seed; Hordeum vulgare subsp. vulgare [Yamaura 1988]
- seedling; Arabidopsis thaliana [Ludewig 2008]
- skeletal muscle (mRNA expression); Homo sapiens [Kang 2005]
- U-251MG cell (glioma cells, SSADH protein level differences in IDH1m and 2-HG-treated U251 wild-type cells); Homo sapiens [Hujber 2018]

Variants:
- Aldh5a1-/- mice show abnormalities of respiratory chain function. Hippocampus and cortex are primary targets for neurodegeneration; Mus musculus [Sauer 2007]
- aldh5a1-/- (SSADHD) mice and their genetic controls (aldh5a1+/+) are exposed to either a 4% (w/w) glutamine-containing diet or a glutamine-free diet from conception until postnatal day 30. The test diet increases hepatic glutamate in both genotypes, decreases glutamine in aldh5a1+/+ but not in aldh5a1-/-, but has no effect on GABA. Dried bloodspot analyses show significantly elevated GABA in mutants (approximately 800% above controls) and decreased glutamate (approximately 25%), but no glutamine difference with controls. Glutamine supplementation does not impact blood GABA but significantly increased glutamine and glutamate in both genotypes indicating systemic exposure to dietary glutamine. Ataxia and pronounced hyperactivity are observed in aldh5a1-/- mice but remain unchanged by the diet intervention. Glutamine supplementation improves peripheral but not central glutamine deficiency in experimental SSADHD. Murine SSADHD presents with dramatic changes in amino acid levels including a significant elevation in brain GABA, one of the major inhibitory neurotransmitters, a moderate increase in excitatory neurotransmitter glutamate, and a very significant decrease in brain glutamine, the metabolic precursor of glutamate. Phenotype, overview; Mus musculus [Brown 2019]
- yneI knockout mutant shows strongly inhibited growth compared to the wild-type; Escherichia coli [Fuhrer 2007]
- A237S (missense mutation of patient with succinate semialdehyde dehydrogenase deficiency, 65% of the succinate semialdehyde dehydrogenase activity of the wild-type enzyme); Homo sapiens [Akaboshi 2003]
- A237S (the mutant shows 65% activity compared to the wild type enzyme); Homo sapiens [Langendorf 2010]
- A273S (mutant with activity reduction); Homo sapiens [Kim 2011]
- A273S (naturally occuring missense variant expressed in HEK293 cells, 65.1% of the SSADH activity of the wild-type enzyme); Homo sapiens [Blasi 2002]
- A273S (the mutant shows enzyme activity reduction); Homo sapiens [Malaspina 2009]
- C196A (loss in specific activity of 55%); Drosophila melanogaster [Rothacker 2008a]
- C196S (loss in specific activity of 74%); Drosophila melanogaster [Rothacker 2008a]
- C223R (missense mutation associated with a dramatic reduction of enzyme activity); Homo sapiens [Di Rosa 2009]
- C223R (the mutation is associated with gamma-hydroxybutyric aciduria); Homo sapiens [Kim 2011]
- C223Y (missense mutation of patient with succinate semialdehyde dehydrogenase deficiency, 5% of the succinate semialdehyde dehydrogenase activity of the wild-type enzyme); Homo sapiens [Akaboshi 2003]
- C223Y (the mutant shows 5% activity compared to the wild type enzyme); Homo sapiens [Langendorf 2010]
- C243S (loss in specific activity of 70%); Drosophila melanogaster [Rothacker 2008a]
- C311A (decreased SSADH activity to undetectable levels); Drosophila melanogaster [Rothacker 2008a]
- C311S (decreased SSADH activity to undetectable levels); Drosophila melanogaster [Rothacker 2008a]
- C340A (inactive mutant that cannot form a disulfide bond even under strong reducing conditions); Homo sapiens [Kim 2011]
- C342A (catalytically functional mutant that cannot form a disulfide bond even under strong reducing conditions); Homo sapiens [Kim 2011]
- C502S (loss in specific activity of 93%); Drosophila melanogaster [Rothacker 2008a]
- C93F (missense mutation of patient with succinate semialdehyde dehydrogenase deficiency, 3% of the succinate semialdehyde dehydrogenase activity of the wild-type enzyme); Homo sapiens [Akaboshi 2003]
- C93F (the mutant shows 3% activity compared to the wild type enzyme); Homo sapiens [Langendorf 2010]
- E277D (leads to a product with similar specific activity); Drosophila melanogaster [Rothacker 2008a]
- E277K (charge inversion, which results in recombinant protein totally devoid of detectable SSADH activity); Drosophila melanogaster [Rothacker 2008a]
- E277Q (concomitant loss of the negative charge, which results in recombinant protein totally devoid of detectable SSADH activity); Drosophila melanogaster [Rothacker 2008a]
- G176R (missense mutation of patient with succinate semialdehyde dehydrogenase deficiency, less than 1% of the succinate semialdehyde dehydrogenase activity of the wild-type enzyme); Homo sapiens [Akaboshi 2003]
- G176R (the mutant shows less than 1% activity compared to the wild type enzyme); Homo sapiens [Langendorf 2010]
- G268E (missense mutation of patient with succinate semialdehyde dehydrogenase deficiency, less than 1% of the succinate semialdehyde dehydrogenase activity of the wild-type enzyme); Homo sapiens [Akaboshi 2003]
- G268E (the mutant shows less than 1% activity compared to the wild type enzyme); Homo sapiens [Langendorf 2010]
- G36R (missense mutation of patient with succinate semialdehyde dehydrogenase deficiency, 87% of the succinate semialdehyde dehydrogenase activity of the wild-type enzyme); Homo sapiens [Akaboshi 2003]
- G36R (mutant with activity reduction); Homo sapiens [Kim 2011]
- G36R (naturally occuring missense variant expressed in HEK293 cells, 86.7% of the SSADH activity of the wild-type enzyme); Homo sapiens [Blasi 2002]
- G36R (the slight activity reduction displayed by the G36R variant can be attributed to altered mitochondrial targeting, as the amino acid change lies within the mitochondrial leader sequence); Homo sapiens [Malaspina 2009]
- G409D (missense mutation of patient with succinate semialdehyde dehydrogenase deficiency, less than 1% of the succinate semialdehyde dehydrogenase activity of the wild-type enzyme); Homo sapiens [Akaboshi 2003]
- G409D (the mutant shows less than 1% activity compared to the wild type enzyme); Homo sapiens [Langendorf 2010]
- G46R (the mutant shows 87% activity compared to the wild type enzyme); Homo sapiens [Langendorf 2010]
- G533R (missense mutation of patient with succinate semialdehyde dehydrogenase deficiency, less than 1% of the succinate semialdehyde dehydrogenase activity of the wild-type enzyme); Homo sapiens [Akaboshi 2003]
- G533R (the mutant shows less than 1% activity compared to the wild type enzyme); Homo sapiens [Langendorf 2010]
- H180Y (missense mutation of patient with succinate semialdehyde dehydrogenase deficiency, 83% of the succinate semialdehyde dehydrogenase activity of the wild-type enzyme); Homo sapiens [Akaboshi 2003]
- H180Y (mutant with activity reduction); Homo sapiens [Kim 2011]
- H180Y (naturally occuring missense variant expressed in HEK293 cells, 82.5% of the SSADH activity of the wild-type enzyme); Homo sapiens [Blasi 2002]
- H180Y (the mutant shows 83% activity compared to the wild type enzyme); Homo sapiens [Langendorf 2010]
- H180Y (the mutant shows enzyme activity reduction); Homo sapiens [Malaspina 2009]
- K301E (naturally occuring homozygous missense mutation c.901A>G, inactive mutant, the mutation leads to semialdehyde dehydrogenase (SSADH) deficiency disorder, phenotype overview. Mutation K301E most likely leads to a loss of NAD+ binding and a predicted decrease in the free energy by 6.67 kcal/mol suggesting a severe destabilization of the protein. Structure-based in silico modeling of the mutant protein); Homo sapiens [Puettmann 2013]
- N255S (missense mutation of patient with succinate semialdehyde dehydrogenase deficiency, 17% of the succinate semialdehyde dehydrogenase activity of the wild-type enzyme); Homo sapiens [Akaboshi 2003]
- N255S (the mutant shows 17% activity compared to the wild type enzyme); Homo sapiens [Langendorf 2010]
- N335K (missense mutation of patient with succinate semialdehyde dehydrogenase deficiency, 1% of the succinate semialdehyde dehydrogenase activity of the wild-type enzyme); Homo sapiens [Akaboshi 2003]
- N335K (the mutant shows 1% activity compared to the wild type enzyme); Homo sapiens [Langendorf 2010]
- P182L (a significant activity reduction is observed for P182L); Homo sapiens [Malaspina 2009]
- P182L (missense mutation of patient with succinate semialdehyde dehydrogenase deficiency, 5% of the succinate semialdehyde dehydrogenase activity of the wild-type enzyme); Homo sapiens [Akaboshi 2003]
- P182L (mutant with significant activity reduction); Homo sapiens [Kim 2011]
- P182L (naturally occuring missense variant expressed in HEK293 cells, 47.6% of the SSADH activity of the wild-type enzyme); Homo sapiens [Blasi 2002]
- P182L (the mutant shows 48% activity compared to the wild type enzyme); Homo sapiens [Langendorf 2010]
- P382L (missense mutation of patient with succinate semialdehyde dehydrogenase deficiency, 2% of the succinate semialdehyde dehydrogenase activity of the wild-type enzyme); Homo sapiens [Akaboshi 2003]
- P382L (the mutant shows 2% activity compared to the wild type enzyme); Homo sapiens [Langendorf 2010]
- R166A (the mutant enzyme shows no activity towards acetaldehyde and decreased activity and higher KM for succinate semiacetaldehyde); Rattus norvegicus [Swenby 2009]
- R166E (the mutant enzyme shows almost no activity towards acetaldehyde and decreased activity and higher KM for succinate semiacetaldehyde); Rattus norvegicus [Swenby 2009]
- R166H (the mutant has KM for succinate semiacetaldehyde of 800fold greater than the wild type enzyme, while the VMAX for this mutant is 11.3fold less than wild type for succinate semiacetaldehyde); Rattus norvegicus [Swenby 2009]
- R166K (the mutant has KM for succinate semiacetaldehyde of 8fold greater than the wild type enzyme, while the VMAX for this mutant is 2.5fold less than wild type for succinate semiacetaldehyde); Rattus norvegicus [Swenby 2009]
- T233M (the mutant shows 4% activity compared to the wild type enzyme); Homo sapiens [Langendorf 2010]

Enzyme: EC 1.2.1.24: succinate-semialdehyde dehydrogenase (NAD+).

References:
[Tokunaga 1976] Tokunaga, M.; Nakano, Y.; Kitaoka, S. Separation and properties of the NAD-linked and NADP-linked isozymes of succinic semialdehyde dehydrogenase in Euglena gracilis z (1976), Biochim. Biophys. Acta, 429, 55-62.
[Choi 2001] Choi, S.Y.; Bahn, J.H.; Lee, B.R.; Jeon, S.G.; Jang, J.S.; Kim, C.K.; Jin, L.H.; Kim, K.H.; Park, J.S.; Park, J.; Cho, S.W. Brain succinic semialdehyde dehydrogenase: identification of reactive lysyl residues labeled with pyridoxal-5'-phosphate (2001), J. Neurochem., 76, 919-925.
[Satya Narayan 1989] Satya Narayan, V.; Madhusudanan Nair, P. Potato tuber succinate semialdehyde dehydrogenase: purification and characterization (1989), Arch. Biochem. Biophys., 275, 469-477.
[Yamaura 1988] Yamaura, I.; Matsumoto, T.; Funatsu, M.; Shinohara, T. Purification and some properties of succinic semialdehyde dehydrogenase from barley seeds (1988), Agric. Biol. Chem., 52, 2929-2930.
[Ryzlak 1988] Ryzlak, M.T.; Pietruszko, R. Human brain high Km aldehyde dehydrogenase: purification, characterization, and identification as NAD+-dependent succinic semialdehyde dehydrogenase (1988), Arch. Biochem. Biophys., 266, 386-396.
[Hearl 1984] Hearl, W.G.; Churchich, J.E. Interactions between 4-aminobutyrate aminotransferase and succinic semialdehyde dehydrogenase, two mitochondrial enzymes (1984), J. Biol. Chem., 259, 11459-11463.
[Galleschi 1983] Galleschi, L.; Nocchi, C.; Floris, C.; Bedini, G.; Anguillesi, M.C.; Grilli, I. Succinic semialdehyde dehydrogenase in higher plants: purification and properties of the enzyme from Triticum durum embryos (1983), Biochem. Physiol. Pflanz., 178, 645-651.
[Rivett 1981] Rivett, A.J.; Tipton, K.F. Kinetic studies with rat-brain succinic-semialdehyde dehydrogenase (1981), Eur. J. Biochem., 117, 187-193.
[Lai 1979] Lai, J.C.K.; Clark, J.B. Preparation of synaptic and nonsynaptic mitochondria from mammalian brain (1979), Methods Enzymol., 55, 51-60.
[Blaner 1979] Blaner, W.S.; Churchich, J. Succinic semialdehyde dehydrogenase. Reactivity of lysyl residues (1979), J. Biol. Chem., 254, 1794-1798.
[Cash 1978] Cash, C.D.; Maitre, M.; Ossola, L.; Mandel, P. Purification and properties of two succinate semialdehyde dehydrogenases from human brain (1978), Biochim. Biophys. Acta, 524, 26-36.
[Cash 1977] Cash, C.; Ciesielski, L.; Maitre, M.; Mandel, P. Purification and properties of rat brain succinic semialdehyde dehydrogenase (1977), Biochimie, 59, 257-268.
[Callewaert 1973] Callewaert, D.M.; Rosemblatt, M.S.; Suzuki, K.; Tchen, T.T. Succinic semialdehyde dehydrogenase from a Pseudomonas species. I. Purification and chemical properties (1973), J. Biol. Chem., 248, 6009-6013.
[Albers 1961] Albers, R.W.; Koval, G.J. Succinic semialdehyde dehydrogenase: purification and properties of the enzyme from monkey brain (1961), Biochim. Biophys. Acta, 52, 29-35.
[Koh 1994] Koh, Y.S.; Joo, C.N.; Choi, S.Y.; Kim, D.S. Purification and properties of succinic semialdehyde dehydrogenase from Lumbricus rubellus (1994), Korean Biochem. J., 27, 75-79.
[Chambliss 1995a] Chambliss, K.L.; Caudle, D.L.; Hinson, D.D.; Moomaw, C.R.; Slaughter, C.A.; Jakobs, C.; Gibson, K.M. Molecular cloning of the mature NAD(+)-dependent succinic semialdehyde dehydrogenase from rat and human. cDNA isolation, evolutionary homology, and tissue expression (1995), J. Biol. Chem., 270, 461-467.
[Busch 1999] Busch, K.B.; Fromm, H. Plant succinic semialdehyde dehydrogenase. Cloning, purification, localization in mitochondria, and regulation by adenine nucleotides (1999), Plant Physiol., 121, 589-597.
[Chambliss 1995b] Chambliss, K.L.; Zhang, Y.A.; Rossier, E.; Vollmer, B.; Gibson, K.M. Enzymatic and immunologic identification of succinic semialdehyde dehydrogenase in rat and human neural and nonneural tissues (1995), J. Neurochem., 65, 851-855.
[Nguyen 2003] Nguyen, E.; Picklo, M.J., Sr. Inhibition of succinic semialdehyde dehydrogenase activity by alkenal products of lipid peroxidation (2003), Biochim. Biophys. Acta, 1637, 107-112.
[Lee 2004] Lee, B.R.; Kim, D.W.; Hong, J.W.; Eum, W.S.; Choi, H.S.; Choi, S.H.; Kim, S.Y.; An, J.J.; Ahn, J.Y.; Kwon, O.S.; Kang, T.C.; Won, M.H.; Cho, S.W.; Lee, K.S.; Park, J.; Choi, S.Y. Brain succinic semialdehyde dehydrogenase. Reactions of sulfhydryl residues connected with catalytic activity (2004), Eur. J. Biochem., 271, 4903-4908.
[Akaboshi 2003] Akaboshi, S.; Hogema, B.M.; Novelletto, A.; Malaspina, P.; Salomons, G.S.; Maropoulos, G.D.; Jakobs, C.; Grompe, M.; Gibson, K.M. Mutational spectrum of the succinate semialdehyde dehydrogenase (ALDH5A1) gene and functional analysis of 27 novel disease-causing mutations in patients with SSADH deficiency (2003), Hum. Mutat., 22, 442-450.
[Murphy 2003] Murphy, T.C.; Amarnath, V.; Gibson, K.M.; Picklo, M.J., Sr. Oxidation of 4-hydroxy-2-nonenal by succinic semialdehyde dehydrogenase (ALDH5A) (2003), J. Neurochem., 86, 298-305.
[Blasi 2002] Blasi, P.; Boyl, P.P.; Ledda, M.; Novelletto, A.; Gibson, K.M.; Jakobs, C.; Hogema, B.; Akaboshi, S.; Loreni, F.; Malaspina, P. Structure of human succinic semialdehyde dehydrogenase gene: identification of promoter region and alternatively processed isoforms (2002), Mol. Genet. Metab., 76, 348-362.
[Bouche 2003] Bouche, N.; Fait, A.; Bouchez, D.; Moller, S.G.; Fromm, H. Mitochondrial succinic-semialdehyde dehydrogenase of the gamma-aminobutyrate shunt is required to restrict levels of reactive oxygen intermediates in plants (2003), Proc. Natl. Acad. Sci. USA, 100, 6843-6848.
[Watanabe 2006] Watanabe, S.; Kodaki, T.; Makino, K. A novel alpha-ketoglutaric semialdehyde dehydrogenase: evolutionary insight into an alternative pathway of bacterial L-arabinose metabolism (2006), J. Biol. Chem., 281, 28876-28888.
[Kang 2005] Kang, J.H.; Park, Y.B.; Huh, T.L.; Lee, W.H.; Choi, M.S.; Kwon, O.S. High-level expression and characterization of the recombinant enzyme, and tissue distribution of human succinic semialdehyde dehydrogenase (2005), Protein Expr. Purif., 44, 16-22.
[Marchitti 2007] Marchitti, S.A.; Deitrich, R.A.; Vasiliou, V. Neurotoxicity and metabolism of the catecholamine-derived 3,4-dihydroxyphenylacetaldehyde and 3,4-dihydroxyphenylglycolaldehyde: the role of aldehyde dehydrogenase (2007), Pharmacol. Rev., 59, 125-150.
[Rothacker 2008a] Rothacker, B.; Ilg, T. Functional characterization of a Drosophila melanogaster succinic semialdehyde dehydrogenase and a non-specific aldehyde dehydrogenase (2008), Insect Biochem. Mol. Biol., 38, 354-366.
[Rothacker 2008b] Rothacker, B.; Werr, M.; Ilg, T. Molecular cloning, partial genomic structure and functional characterization of succinic semialdehyde dehydrogenase genes from the parasitic insects Lucilia cuprina and Ctenocephalides felis (2008), Insect Mol. Biol., 17, 279-291.
[Fuhrer 2007] Fuhrer, T.; Chen, L.; Sauer, U.; Vitkup, D. Computational prediction and experimental verification of the gene encoding the NAD+/NADP+-dependent succinate semialdehyde dehydrogenase in Escherichia coli (2007), J. Bacteriol., 189, 8073-8078.
[Sauer 2007] Sauer, S.W.; Koelker, S.; Hoffmann, G.F.; Ten Brink, H.J.; Jakobs, C.; Gibson, K.M.; Okun, J.G. Enzymatic and metabolic evidence for a region specific mitochondrial dysfunction in brains of murine succinic semialdehyde dehydrogenase deficiency (Aldh5a1-/- mice) (2007), Neurochem. Int., 50, 653-659.
[Jansen 2008] Jansen, E.E.; Struys, E.; Jakobs, C.; Hager, E.; Snead, O.C.; Gibson, K.M. Neurotransmitter alterations in embryonic succinate semialdehyde dehydrogenase (SSADH) deficiency suggest a heightened excitatory state during development (2008), BMC Dev. Biol., 8, 112.
[Swenby 2009] Swenby, N.P.; Picklo, M.J. The conserved R166 residue of ALDH5A (succinic semialdehyde dehydrogenase) has multiple functional roles (2009), Chem. Biol. Interact., 178, 70-74.
[Malaspina 2009] Malaspina, P.; Picklo, M.J.; Jakobs, C.; Snead, O.C.; Gibson, K.M. Comparative genomics of aldehyde dehydrogenase 5a1 (succinate semialdehyde dehydrogenase) and accumulation of gamma-hydroxybutyrate associated with its deficiency (2009), Hum. Genomics, 3, 106-120.
[Di Rosa 2009] Di Rosa, G.; Malaspina, P.; Blasi, P.; Dionisi-Vici, C.; Rizzo, C.; Tortorella, G.; Crutchfield, S.R.; Gibson, K.M. Visual evoked potentials in succinate semialdehyde dehydrogenase (SSADH) deficiency (2009), J. Inherit. Metab. Dis., 32, S201-S205.
[Rothacker 2008c] Rothacker, B.; Werr, M.; Ilg, T. Succinic semialdehyde dehydrogenase from the parasitic cattle tick Rhipicephalus microplus: gene identification, biochemical characterization and comparison with the mouse ortholog (2008), Mol. Biochem. Parasitol., 161, 32-43.
[Ludewig 2008] Ludewig, F.; Hueser, A.; Fromm, H.; Beauclair, L.; Bouche, N. Mutants of GABA transaminase (POP2) suppress the severe phenotype of succinic semialdehyde dehydrogenase (ssadh) mutants in Arabidopsis (2008), PLoS ONE, 3, e3383.
[Cozzani 1980] Cozzani, I.; Fazio, A.M.; Felici, E.; Barletta, G. Separation and characterization of NAD- and NADP-specific succinate-semialdehyde dehydrogenase from Escherichia coli K-12 3300 (1980), Biochim. Biophys. Acta, 613, 309-317.
[Langendorf 2010] Langendorf, C.G.; Key, T.L.; Fenalti, G.; Kan, W.T.; Buckle, A.M.; Caradoc-Davies, T.; Tuck, K.L.; Law, R.H.; Whisstock, J.C. The X-ray crystal structure of Escherichia coli succinic semialdehyde dehydrogenase; structural insights into NADP+/enzyme interactions (2010), PLoS One, 5, e9280.
[Kim 2011] Kim, K.J.; Pearl, P.; Jensen, K.; Snead, O.C.; Malaspina, P.; Jakobs, C.; Gibson, K.M. Succinic semialdehyde dehydrogenase (SSADH): biochemical-molecular-clinical disease mechanisms, redox regulation and functional significance (2011), Antioxid. Redox Signal., 15, 691-718.
[Esser 2013] Esser, D.; Kouril, T.; Talfournier, F.; Polkowska, J.; Schrader, T.; Bräsen, C.; Siebers, B. Unraveling the function of paralogs of the aldehyde dehydrogenase super family from Sulfolobus solfataricus (2013), Extremophiles, 17, 205-216.
[Puettmann 2013] Puettmann, L.; Stehr, H.; Garshasbi, M.; Hu, H.; Kahrizi, K.; Lipkowitz, B.; Jamali, P.; Tzschach, A.; Najmabadi, H.; Ropers, H.H.; Musante, L.; Kuss, A.W. A novel ALDH5A1 mutation is associated with succinic semialdehyde dehydrogenase deficiency and severe intellectual disability in an Iranian family (2013), Am. J. Med. Genet. A, 161A, 1915-1922 .
[Kumar 2015] Kumar, S.; Kumar, S.; Punekar, N.S. Characterization of succinic semialdehyde dehydrogenase from Aspergillus niger (2015), Indian J. Exp. Biol., 53, 67-74 .
[Tamazian 2015] Tamazian, G.; Ho Chang, J.; Knyazev, S.; Stepanov, E.; Kim, K.J.; Porozov, Y. Modeling conformational redox-switch modulation of human succinic semialdehyde dehydrogenase (2015), Proteins, 83, 2217-2229 .
[Hujber 2018] Hujber, Z.; Horvath, G.; Petoevari, G.; Krencz, I.; Danko, T.; Meszaros, K.; Rajnai, H.; Szoboszlai, N.; Leenders, W.P.J.; Jeney, A.; Tretter, L.; Sebestyen, A. GABA, glutamine, glutamate oxidation and succinic semialdehyde dehydrogenase expression in human gliomas (2018), J. Exp. Clin. Cancer Res., 37, 271 .
[Brown 2019] Brown, M.N.; Walters, D.C.; Schmidt, M.A.; Hill, J.; McConnell, A.; Jansen, E.E.W.; Salomons, G.S.; Arning, E.; Bottiglieri, T.; Gibson, K.M.; Roullet, J.B. Maternal glutamine supplementation in murine succinic semialdehyde dehydrogenase deficiency, a disorder of gamma-aminobutyric acid metabolism (2019), J. Inherit. Metab. Dis., 42, 1030-1039 .